A compound

## Properties
* Formula: C20H20O6
* Exact mass: 356.1260
* Mol weight: 356.37

## Reactions
* Sophoraflavanone B + [Reduced NADPH---hemoprotein reductase] + Oxygen <=> this compound + [Oxidized NADPH---hemoprotein reductase] + H2O (R08922, EC 1.14.14.142, 1.14.13.103)
* Dimethylallyl diphosphate + this compound <=> Diphosphate + Sophoraflavanone G (R08952, EC 2.5.1.71)

## Classification
* Lipids > PK  Polyketides > PK12 Flavonoids > PK1214 Flavanones

Name of this compound: Leachianone G
KEGG compound C18024
Also called: (-)-(2S)-2'-Hydroxy-8-dimethylallylnaringenin; (-)-(2S)-5,7-Dihydroxy-8-(2-hydroxy-3-methylbut-2-enyl)-2-(4-hydroxyphenyl)chroman-4-one

## Cross-references
* PubChem: 96024244
* LIPIDMAPS: LMPK12140490
* KNApSAcK: C00014164
* NIKKAJI: J862.623E
